Ski (MGI:MGI:98310)
Organism: Mus musculus
Type: Gene Ontology causal activity model

Annotated activities:
- Ski has chromatin binding; input Myog [PMID 19008232]
- Ski has histone deacetylase inhibitor activity [PMID 17352741]
- Ski acts causally upstream of or within negative regulation of Schwann cell proliferation [GO_REF:0000008]
- Ski acts causally upstream of or within positive regulation of transcription by RNA polymerase II [PMID 7659522]
- Ski acts causally upstream of or within myelination in peripheral nervous system (occurs in peripheral nerve) [PMID 15312649]
- Ski acts causally upstream of or within embryonic limb morphogenesis [PMID 12435627]
- Ski acts causally upstream of or within negative regulation of fibroblast proliferation [PMID 11781823]
- Ski acts causally upstream of or within anterior/posterior axis specification (occurs in foot) [PMID 11731796]
- Ski acts causally upstream of or within positive regulation of transcription by RNA polymerase II (input Myog) [PMID 19008232]
- Ski acts causally upstream of or within lens morphogenesis in camera-type eye [PMID 17003410]
- Ski acts causally upstream of or within camera-type eye development (results in development of iris) [PMID 11731796]
- Ski acts causally upstream of or within negative regulation of transcription by RNA polymerase II [PMID 7659522]
- Ski acts causally upstream of or within neural tube closure [PMID 9284043]
- Ski acts causally upstream of or within negative regulation of transforming growth factor beta receptor signaling pathway [GO_REF:0000008]
- Ski acts causally upstream of or within camera-type eye morphogenesis [PMID 17003410]
- Ski acts causally upstream of or within myotube differentiation [PMID 19008232]
- Ski acts causally upstream of or within retina development in camera-type eye (results in development of ciliary body) [PMID 17003410]
- Ski acts causally upstream of or within skeletal muscle fiber development (occurs in skeletal muscle tissue) [PMID 9284043]
- Ski acts causally upstream of or within face morphogenesis [PMID 11731796]
- Ski acts causally upstream of or within anterior/posterior axis specification (occurs in hand) [PMID 11731796]
- Ski acts causally upstream of or within nose morphogenesis [PMID 11731796]
- Ski acts causally upstream of or within roof of mouth development (results in development of secondary palate) [PMID 11731796]
- Ski acts causally upstream of or within negative regulation of BMP signaling pathway [PMID 21937600]
- Ski acts causally upstream of or within bone morphogenesis [PMID 9284043]
- Ski acts causally upstream of or within olfactory bulb development (results in development of main olfactory bulb) [PMID 11731796]
- Ski acts causally upstream of or within somatic stem cell population maintenance (acts on population of hematopoietic stem cell) [PMID 19379700]
- Ski has protein binding; input Gli3 [PMID 12435627]
- Ski has transcription corepressor activity; part of negative regulation of transcription by RNA polymerase III (input Odc1) [PMID 10049357]
Other statements:
- Ski (located in centrosome) [GO_REF:0000008]
- Ski (located in cytoplasm) [PMID 12435627]
- Ski (located in nucleus (part of skeletal muscle tissue; part of cell of skeletal muscle)) [PMID 7823166]
- Ski (located in nucleus) [GO_REF:0000008]
- Ski (part of protein-containing complex) [PMID 23610558]
- Ski (part of transcription regulator complex) [PMID 19008232]
- Ski (part of transcription repressor complex) [PMID 12435627]